Defective transport by SLC35A1 causes congenital disorder of glycosylation 2F (CDG2F)

Organism: Homo sapiens
Source: Reactome R-HSA-5619037

The human gene SLC35A1 encodes the CMP-sialic acid transporter which mediates the antiport of CMP-sialic acid (CMP-Neu5Ac) into the Golgi lumen in exchange for CMP (Ishida et al. 1996). Defects in SLC35A1 are the cause of congenital disorder of glycosylation type 2F (CDG2F; MIM:603585), characterised by under-glycosylated serum proteins. CDGs are a family of severe inherited diseases caused by a defect in protein N-glycosylation. These multisystem disorders present with a wide spectrum of phenotypes such as disorders of nervous system development, psychomotor retardation, dysmorphic features, hypotonia, coagulation disorders and immunodeficiency (Martinez-Duncker et al. 2005, Song 2013).
PMID: 15576474, 23506892

Part of: SLC transporter disorders

Steps:

Step 1: Defective SLC35A1 does not exchange CMP-Neu5Ac for CMP
Failed reaction: it does not take place, and no products form. Normal inputs: CMP-Neu5Ac [cytosol] + CMP [Golgi lumen]
Defective catalyst: SLC35A1 V93Cfs*17 [Golgi membrane], lacking its normal CMP-N-acetylneuraminate transmembrane transporter activity
The human gene SLC35A1 encodes the CMP-sialic acid transporter which mediates the antiport of CMP-sialic acid (CMP-Neu5Ac) into the Golgi lumen in exchange for CMP (Ishida et al. 1996). Defects in SLC35A1 are the cause of congenital disorder of glycosylation type 2F (CDG2F; MIM:603585), characterised by under-glycosylated serum proteins. CDGs are a family of severe inherited diseases caused by a defect in protein N-glycosylation. These multisystem disorders present with a wide spectrum of phenotypes such as disorders of nervous system development, psychomotor retardation, dysmorphic features, hypotonia, coagulation disorders and immunodeficiency. A loss-of-function mutation causing CDG2F is V93Cfs*17 (Martinez-Duncker et al. 2005).
Where:
  CMP-Neu5Ac = CMP-N-acetyl-beta-neuraminate(2-)
  CMP = cytidine 5'-monophosphate(2-)
  SLC35A1 V93Cfs*17: with Replacement of residues 93 to 108 by CIVSVCCSEQHGFPSS
PMID: 15576474

Genes (1): SLC35A1